Map2k1: innate immunity interactions
Curated in InnateDB. Organism: Mus musculus.

Complex of 3 interactors (physical association). affinity chromatography technology, PMID 7969158
Complex of 3 interactors (physical association). anti tag coimmunoprecipitation, PMID 12932319
Complex of 3 interactors (physical association). anti tag coimmunoprecipitation, epithelial cell, colon, PMID 15520859
Complex of 4 interactors (physical association). anti bait coimmunoprecipitation, brain, PMID 10891492
Complex of 6 interactors (physical association). anti tag coimmunoprecipitation, fibroblast, PMID 17174095
Complex of 6 interactors (physical association). anti tag coimmunoprecipitation, fibroblast, embryonic fibroblast cell line, PMID 15121859
Map2k1 interacts with Ksr1 (physical association). anti bait coimmunoprecipitation, mammary gland, PMID 17613518; two hybrid, PMID 9427629; enzymatic study, PMID 21144847
Phosphorylation of Map2k1 by MAP3K3 (phosphorylation; MAP3K3 as enzyme, Map2k1 as enzyme target). in-gel kinase assay, kidney cell line, PMID 11343802
Trib1 interacts with Map2k1 (physical association). anti tag coimmunoprecipitation, epithelial cell, cervical cancer cell line, PMID 20610816